Curated chemical-gene interactions, Comparative Toxicogenomics Database
Organism: Homo sapiens

The compound results in increased expression of mRNA:
- CXCL8 (PMID 21920952)

Compound: 2-hydroxypropyl methacrylate (MeSH C029639)
